Pathway: isopentenyl diphosphate biosynthesis via DXP pathway
Organism: Brucella suis (strain ATCC 23445 / NCTC 10510)

Class: Isoprenoid biosynthesis

Sub-pathway: isopentenyl diphosphate from 1-deoxy-D-xylulose 5-phosphate
Step 5 of 6: 4-hydroxy-3-methylbut-2-en-1-yl diphosphate synthase (flavodoxin), gene ispG (BSUIS_B1254), UniProt A9WWQ2, EC 1.17.7.3
  (2E)-4-hydroxy-3-methylbut-2-enyl diphosphate + oxidized [flavodoxin] + H2O + 2 H(+) = 2-C-methyl-D-erythritol 2,4-cyclic diphosphate + reduced [flavodoxin] [RHEA:43604]
  Cofactors: [4Fe-4S] cluster
  Function: Converts 2C-methyl-D-erythritol 2,4-cyclodiphosphate (ME-2,4cPP) into 1-hydroxy-2-methyl-2-(E)-butenyl 4-diphosphate.
  Evidence for the pathway: by sequence model
